Pathway figure: Schematic of cuticular hydrocarbon synthesis in An
Paper: Transcriptomic meta-signatures identified in Anopheles gambiae populations reveal previously undetected insecticide resistance mechanisms. V. A. Ingham, et al. Nat Commun. 2018;9:5282. PMC6290077, F6

Caption: Schematic of cuticular hydrocarbon synthesis in An. gambiae. Schematic showing the steps in cuticular hydrocarbon synthesis, adapted from Blomquist 1987 and Balabanidou et al., together with a list of putative members of each gene family in An. gambiae. All gene families are shown in blue and represent: FAS fatty acid synthases, elongases fatty acid elongases, reductases fatty acid reductases, desaturases fatty acid desaturases. General chemical classes at each step are shown in light red hexagons. Highlighted in green circles are the transcripts present in the correlation network of CYP4G16. The correlation network is significantly enriched for this pathway p(hypergeometric test) = 1.44e−12. Figure created expressly for this manuscript by Manuela Bernardi
